Candidate Homo sapiens genes, from OCR of the figure and alias matching: ABI2, ABI1, BIN2, BAK1

Caption: A proposed model for the effect of ABA on BR signaling outputs. For BR signaling pathway, BR binding to BRI1 activates BRI1 complex via releasing plasma membrane association of BKI1, association with BAK1, and phosphorylation of BSKs. Activated BRI1 complex likely inhibits BIN2 kinase through yet an unknown mechanism, leading to the dephosphorylation of BES1, which actively regulates BR-responsive gene expression. ABA could regulates unknown components downstream of BRI1, but upstream of BIN2 in the BR signaling, which then lead to the activation of BIN2 through an undiscovered mechanism. Gain-of-function mutation of ABI1 and ABI2 in the ABA early signaling can inhibit the effect of ABA on BR signaling.
Paper: The primary signaling outputs of brassinosteroids are regulated by abscisic acid signaling. Shanshan Zhang, et al. Proc Natl Acad Sci U S A. 2009 Mar 17;106(11):4543-4548. PMC2657416, F6
Pathway figure: A proposed model for the effect of ABA on BR signaling outputs
